Biotin biosynthesis in Staphylococcus aureus (strain Mu50 / ATCC 700699)

Class: Cofactor biosynthesis

Sub-pathway: biotin from 7,8-diaminononanoate
Step 2 of 2: Biotin synthase, gene bioB (SAV2425), UniProt Q99RK7, EC 2.8.1.6
  (4R,5S)-dethiobiotin + (sulfur carrier)-SH + 2 reduced [2Fe-2S]-[ferredoxin] + 2 S-adenosyl-L-methionine = (sulfur carrier)-H + biotin + 2 5'-deoxyadenosine + 2 L-methionine + 2 oxidized [2Fe-2S]-[ferredoxin] [RHEA:22060]
  Cofactors: [4Fe-4S] cluster, [2Fe-2S] cluster
  Function: Catalyzes the conversion of dethiobiotin (DTB) to biotin by the insertion of a sulfur atom into dethiobiotin via a radical-based mechanism.
  Evidence for the pathway: by sequence model
